Pyridoxal Phosphate
Mus musculus, Comparative Toxicogenomics Database, MeSH D011732

Pyridoxal Phosphate results in increased activity of protein:
- Gad1 (PMID 171340)

Pyridoxal Phosphate results in decreased secretion of protein:
- Pomc (PMID 16690808)

Interactions in context:
- ALPL gene mutant form results in increased abundance of Pyridoxal Phosphate (PMID 7550313)
- Pyridoxal Phosphate binds to and results in increased activity of NRIP1 protein (PMID 17277785)
- Pyridoxal Phosphate inhibits the reaction [Hydroxylamine inhibits the reaction [SRR protein results in increased abundance of D-Aspartic Acid]] (PMID 27387750)

Effects on cell and tissue processes:
- Pyridoxal Phosphate results in increased apoptotic process, in Pituitary Gland, Cell Line, Tumor (PMID 16690808)
- Pyridoxal Phosphate affects cell cycle, in Pituitary Gland, Cell Line, Tumor (PMID 16690808)
- Pyridoxal Phosphate results in decreased cell population proliferation, in Pituitary Gland, Cell Line, Tumor (PMID 16690808)
- CTH gene mutant form inhibits the reaction [[Disulfiram co-treated with Cysteine co-treated with Pyridoxal Phosphate] results in increased positive regulation of hydrogen sulfide biosynthetic process], in Liver, Subcellular Fractions (PMID 34242567)
- [Disulfiram co-treated with Cysteine co-treated with Pyridoxal Phosphate] results in increased positive regulation of hydrogen sulfide biosynthetic process, in Liver, Subcellular Fractions (PMID 34242567)
- Glutathione Disulfide inhibits the reaction [[Disulfiram co-treated with Cysteine co-treated with Pyridoxal Phosphate] results in increased positive regulation of hydrogen sulfide biosynthetic process], in Liver, Subcellular Fractions (PMID 34242567)
- Glutathione inhibits the reaction [[Disulfiram co-treated with Cysteine co-treated with Pyridoxal Phosphate] results in increased positive regulation of hydrogen sulfide biosynthetic process], in Liver, Subcellular Fractions (PMID 34242567)
- Pyridoxal Phosphate inhibits the reaction [3'-O-(4-benzoyl)benzoyladenosine 5'-triphosphate results in increased positive regulation of monoatomic ion transmembrane transport], in Dentate Gyrus, Neurons (PMID 27466191)
- [[Glucose co-treated with imeglimin] affects pyridoxal metabolic process] which results in increased abundance of Pyridoxal Phosphate, in Islets of Langerhans (PMID 40638403)
